2-Methylglutaconic acid (Homo sapiens): relations recorded in Recon X
The pairs below are inferred automatically from reactions and complexes. Any citations are for those, not for the pair itself.

2-Methylglutaconic acid reacts with coenzyme A(4-) [PMID 7059658].